piericidin A1 biosynthetic gene cluster from Streptomyces piomogenus (MIBiG BGC0000124)

Organism: Streptomyces piomogenus (NCBI taxon 285508)
Biosynthetic class: PKS
Locus: HQ840721.1
Annotation: completeness unknown, quality questionable.

Compounds
- piericidin A1: C25H37NO4, 415.2723 Da; SMILES COC1=C(OC)C(O)=C(C)C(C\C=C(/C)C\C=C\C(\C)=C\[C@@H](C)[C@@H](O)C(\C)=C\C)=N1; bioactivity: antibacterial, antifungal, antiviral, cytotoxic, insecticidal; database ids npatlas:NPA05338, pubchem:6437838

Genes, in cluster order
- AEZ54373.1 (199 aa, + strand): PieR. predicted role: regulatory
- AEZ54374.1 (2561 aa, + strand): PieA1. predicted role: biosynthetic; domain order PKS_AT - ACP - PKS_KS(Modular-KS) - PKS_AT - PKS_DH - PKS_KR - PKS_PP - PKS_Docking_Cterm
- AEZ54375.1 (3378 aa, + strand): PieA2. predicted role: biosynthetic; domain order PKS_KS(Modular-KS) - PKS_AT - PKS_KR - ACP - PKS_KS(Modular-KS) - PKS_AT - PKS_DH - PKS_KR - PKS_PP - PKS_Docking_Cterm
- AEZ54376.1 (1488 aa, + strand): PieA3. predicted role: biosynthetic; domain order PKS_Docking_Nterm - PKS_KS(Modular-KS) - PKS_DH
- AEZ54377.1 (2144 aa, + strand): PieA4. predicted role: biosynthetic; domain order PKS_KS(Modular-KS) - PKS_AT - PKS_DH - PKS_ER - PKS_KR - ACP - PKS_Docking_Cterm
- AEZ54378.1 (1873 aa, + strand): PieA5. predicted role: biosynthetic; domain order PKS_KS(Modular-KS) - PKS_AT - PKS_DH - PKS_KR - PKS_PP - PKS_Docking_Cterm
- AEZ54379.1 (2411 aa, + strand): PieA6. predicted role: biosynthetic; domain order PKS_KS(Modular-KS) - PKS_AT - ACP - PKS_KS(Modular-KS) - PKS_AT - ACP - Thioesterase
- AEZ54380.1 (228 aa, + strand): PieB1
- AEZ54381.1 (170 aa, + strand): PieC. domain order Polyketide_cyc2
- AEZ54382.1 (586 aa, + strand): PieD. predicted role: biosynthetic, additional; domains GATase_7, Asn_synthase
- AEZ54383.1 (257 aa, + strand): PieB2. predicted role: biosynthetic, additional; domain order oMT
- AEZ54384.1 (588 aa, + strand): PieE. predicted role: biosynthetic, additional

References: PMID 22365607